MNXR120108: medium-chain-fatty-acid--[acyl-carrier-protein] ligase

Reaction: diphosphate + O-[S-5-hexenoylpantetheine-4'-phosphoryl]serine residue + H(+) + AMP = ATP + delta-hexenoic acid + a soluble [acyl-carrier protein]
Mass and charge balanced.
Compounds:
- diphosphate (MNXM11; chebi:33019), HO7P2, charge -3, SMILES [H]OP(=O)([O-])OP(=O)([O-])[O-]
- O-[S-5-hexenoylpantetheine-4'-phosphoryl]serine residue (MNXM147001; chebi:86298), C20H33N3O9PS*2, charge -1, SMILES [*]N[C@@H](COP(=O)([O-])OCC(C)(C)[C@@H](O)C(=O)NCCC(=O)NCCSC(=O)CCCC=C)C([*])=O
- H(+) (MNXM1; mnx:PROTON), H, charge 1, SMILES [H+]
- AMP (MNXM728294; chebi:456215), C10H12N5O7P, charge -2, SMILES NC1=NC=NC2=C1N=CN2[C@@H]1O[C@H](COP(=O)([O-])[O-])[C@@H](O)[C@H]1O
- ATP (MNXM3; chebi:30616), C10H12N5O13P3, charge -4, SMILES NC1=NC=NC2=C1N=CN2[C@@H]1O[C@H](COP(=O)([O-])OP(=O)([O-])OP(=O)([O-])[O-])[C@@H](O)[C@H]1O
- delta-hexenoic acid (MNXM48986; chebi:180388), C6H10O2, charge 0, SMILES C=CCCCC(=O)O
- a soluble [acyl-carrier protein] (MNXM740695; metacycM:ACP), C14H25N3O8PS*2, charge -1, SMILES [*]N[C@@H](COP(=O)([O-])OCC(C)(C)[C@@H](O)C(=O)NCCC(=O)NCCS)C([*])=O
EC numbers: 6.2.1.47 (medium-chain-fatty-acid--[acyl-carrier-protein] ligase)

The same reaction in each source database:
- MetaCyc RXN-16463: hex-5-enoate + a soluble [acyl-carrier protein] + ATP => a 5-hexenoyl-[acp] + AMP + diphosphate
